3-O-sulfo-beta-D-galactosyl-(1->3)-N-acetyl-beta-D-galactosaminyl-(1->4)-[alpha-N-glycoloylneuraminosyl-(2->3)]-beta-D-galactosyl-(1->4)-beta-D-glucosyl-(11')-ceramide(2-)

SwissLipids class SLM:000782041.
Parent class: Ganglioside
Formula: C41H65N3O35SR2
SMILES: C([C@@H]([C@@H](*)O)NC(*)=O)O[C@H]1[C@@H]([C@H]([C@@H]([C@H](O1)CO)O[C@H]2[C@@H]([C@H]([C@H]([C@H](O2)CO)O[C@H]3[C@@H]([C@H]([C@H]([C@H](O3)CO)O)O[C@H]4[C@@H]([C@H]([C@H]([C@H](O4)CO)O)OS([O-])(=O)=O)O)NC(C)=O)O[C@@]5(C[C@@H]([C@H]([C@@](O5)([C@@H]([C@@H](CO)O)O)[H])NC(CO)=O)O)C([O-])=O)O)O)O
ChEBI: CHEBI:142297
Subclasses: Ganglioside sulfo-GM1(NeuGc)(d18:1(4E)); Ganglioside sulfo-GM1(NeuGc)(d18:0); Ganglioside sulfo-GM1(NeuGc)(t18:0); Ganglioside sulfo-GM1(NeuGc)(d20:0); Ganglioside sulfo-GM1(NeuGc)(d20:1(4E))